Thsd4 (MGI:MGI:2672033)
GO-CAM causal activity model. Organism: Mus musculus.

Annotated activities:
- Thsd4 acts causally upstream of or within elastic fiber assembly [PMID 19940141]
- Thsd4 has protein binding; input Fbn1 [PMID 19940141]
Other statements:
- Thsd4 (located in extracellular matrix (part of aorta)) [PMID 19940141]
- Thsd4 (located in extracellular matrix (part of dermis)) [PMID 19940141]
- Thsd4 (located in extracellular matrix (part of tail skeleton)) [PMID 19940141]
- Thsd4 (located in microfibril) [PMID 19940141]